XMP biosynthesis via salvage pathway in Escherichia coli O127:H6 (strain E2348/69 / EPEC)

Class: Purine metabolism

Sub-pathway: XMP from xanthine
Step 1 of 1: Xanthine-guanine phosphoribosyltransferase, gene gpt (E2348C_0231), UniProt B7UJC6, EC 2.4.2.-, 2.4.2.22
  guanine + 5-phospho-alpha-D-ribose 1-diphosphate => GMP + diphosphate [RHEA:25424]
  xanthine + 5-phospho-alpha-D-ribose 1-diphosphate => XMP + diphosphate [RHEA:10800]
  hypoxanthine + 5-phospho-alpha-D-ribose 1-diphosphate => IMP + diphosphate [RHEA:17973]
  Cofactors: Mg(2+)
  Location: Cell inner membrane; Peripheral membrane protein
  Function: Purine salvage pathway enzyme that catalyzes the transfer of the ribosyl-5-phosphate group from 5-phospho-alpha-D-ribose 1-diphosphate (PRPP) to the N9 position of the 6-oxopurines guanine and xanthine to form the corresponding ribonucleotides GMP (guanosine 5'-monophosphate) and XMP (xanthosine 5'-monophosphate), with the release of PPi. To a lesser extent, also acts on hypoxanthine.
  Evidence for the pathway: by sequence model
